Organism: Homo sapiens

Regulation collected from pathway and interaction resources:
CREB1 (Cyclic AMP-responsive element-binding protein 1) activates [this gene product] [SPIKE; PMID 20864035]
AR (Androgen receptor) regulates transcription of [this gene product] [HTRIdb; PMID 20610535]
E2F4 (Transcription factor E2F4) regulates transcription of [this gene product] [HOCOMOCO, HTRIdb, PAZAR, DoRothEA confidence C; PMID 17531812]
FOXP3 (Forkhead box protein P3) regulates transcription of [this gene product] [HTRIdb; PMID 20554955]
Transcription factors without a cited paper, each regulates transcription of [this gene product]: E2F1 [PAZAR, RegNetwork, TRED, DoRothEA confidence A]
Binding partners, no direction known: NEDD4 [HINT, IntAct; PMID 35044719, 37219487]; NR5A1 [HPRD, Lit-BM-17; PMID 12101186]; YAP1 [HINT, IntAct; PMID 35044719, 37219487]

Intercellular roles and location: intracellular

Target: TRERF1
Identifier: Q96PN7
Protein name: Transcriptional-regulating factor 1